Role of adenosine transport in human umbilical vein endothelium.
Role of adenosine transport in gestational diabetes-induced l-arginine transport and nitric oxide synthesis in human umbilical vein endothelium. Gustavo Vásquez, et al. J Physiol. 2004 Oct 1;560(Pt 1):111-122. PMC1665196, Figure 6

Gestational diabetes is associated with reduced adenosine transport through the human equilibrative nucleoside transporter 1 (hENT1) leading to an increase (vertical arrows) of extracellular concentrations of this nucleoside. Adenosine then activates the A2a subtype of the adenosine receptors in the plasma membrane of human umbilical vein endothelial cells (HUVEC). Following the stimulation of A2a purinoceptors by adenosine, protein kinase C (PKC) and the 44 kDa and 42 kDa mitogen-activated protein kinases (p42/44mapk) are activated stimulating (+)l-arginine transport through the human cationic amino acid transporter-1 (hCAT-1) and the activity of endothelial nitric oxide synthase (eNOS) which becomes phosphorylated (∼P) at Ser1177. The increase in eNOS activity leads to increased l-arginine conversion to l-citrulline and nitric oxide (NO) which then activates hCAT-1 to contribute to the stimulatory effect of adenosine on l-arginine transport. NO, PKC and p42/44mapk reduce (−) adenosine transport mediated by hENT1. The inhibitory effect of gestational diabetes on adenosine transport is also associated with reduced gene transcription for hENT1, but increased gene transcription for hCAT-1 and eNOS. Since well-characterized antibodies against hENT1 and hCAT-1 are not widely available, question marks indicate the possibility that hCAT-1 and/or hENT1 protein levels were also changed in gestational diabetes.

Automatic matches of the figure's words to Homo sapiens gene names (unchecked): PRKCQ, PRKCZ, PRKCI, SLC7A1, NOS3, PRKD3, PRKCH, PRKCD, PRKCE, PRKCG, PRKCB, PRKCA
